5-hydroxy-pseudobaptigenin (cpd23739) in ModelSEED biochemistry

formula C16H9O6, charge -1, mass 298.0; SMILES O=c1c(-c2ccc3c(c2)OCO3)coc2cc([O-])cc(O)c12; InChIKey BNFXYMBRFDJYCH-UHFFFAOYSA-M

Synonyms: 3-(1,3-benzodioxol-5-yl)-5-hydroxy-4-oxo-4H-chromen-7-olate; 3-(1,3-benzodioxol-5-yl)-5-hydroxy-4H-1-benzopyran-4-on-7-olate; 5-hydroxy-3',4'-(methylenedioxy)isoflavone-7-olate; 5-hydroxypseudobaptigenin; 5-hydroxypseudobaptigenin anion

MetaCyc CPD-13105; ChEBI 61339

Formed in:
- NADPH + O2 + H+ + Pratensein => 2 H2O + NADP + 5-hydroxy-pseudobaptigenin (rxn21929, EC 1.14.21.8)
- O2 + Pratensein + Reduced flavin <=> 2 H2O + H+ + Flavin + 5-hydroxy-pseudobaptigenin (rxn42585, EC 1.14.19.63)
- O2 + Pratensein + reduced [NADPH--hemoprotein reductase] <=> 2 H2O + H+ + 5-hydroxy-pseudobaptigenin + oxidized [NADPH--hemoprotein reductase] (rxn49820)